Pathway figure: RTEL1/JNK/ELK-1 signaling-induced tumorigenesis of glioma
Paper: High expression of RTEL1 predicates worse progression in gliomas and promotes tumorigenesis through JNK/ELK1 cascade. Guanjie Wang, et al. BMC Cancer. 2024;24(NA). PMC10967111, F8
Automatic matches of the figure's words to Homo sapiens gene names (unchecked): ELK1, RTEL1, TERT

Caption: Schematic model of RTEL1/JNK/ELK-1 signaling-induced tumorigenesis of glioma. Accumulation of ROS caused by short telomere or RTEL1 Konckdown will suppress the JNK/ELK1 signaling pathway in glioma cells. RTEL1 cooperated with TERT maintains telomere elongation. The long telomere or ROS scavenger will decrease the ROS level and re-active the JNK caspase to promote TERT transcription. In conclusion, RTEL1 might promote glioma tumorigenesis through JNK/ELK1 cascade and ROS signaling
